a [hydroxymethylbilane synthase] ES2 intermediate (cpd45358) in ModelSEED biochemistry

formula C43H42N5O17R2S, charge -7; SMILES *[NH2+][C@@H](CSCc1[nH]c(Cc2[nH]c(Cc3[nH]c(Cc4[nH]cc(CCC(=O)[O-])c4CC(=O)[O-])c(CCC(=O)[O-])c3CC(=O)[O-])c(CCC(=O)[O-])c2CC(=O)[O-])c(CCC(=O)[O-])c1CC(=O)[O-])C(*)=O

MetaCyc Hydroxymethylbilane-Synthase-ES2

Formed in:
- Hydroxymethylbilane + L-Cysteine-Desulfurases <=> H2O + a [hydroxymethylbilane synthase] ES2 intermediate (rxn57076)
- Porphobilinogen + a holo [hydroxymethylbilane synthase] ES intermediate <=> NH3 + a [hydroxymethylbilane synthase] ES2 intermediate (rxn59724)
Consumed in:
- Porphobilinogen + a [hydroxymethylbilane synthase] ES2 intermediate <=> NH3 + a [hydroxymethylbilane synthase] ES3 intermediate (rxn58856)